# The AvrE/DspE Porin (A/D-P) Family (TC 1.B.100)

Transporter Classification Database family. Class 1: Channels/Pores; subclass 1.B: β-Barrel Porins.

The AvrE/DspE Porin (A/D-P) Family

AvrE/DspE-family effectors are exported from pathogenic bacteria via a Type III Secretion System (TC# 3.A.6), then once inside the target plant or animal cell, folds into a β-barrel structure that resembles bacterial porins and inserts into the plasma membrane of the cell. Expression of AvrE and DspE in Xenopus oocytes results in (i) inward and outward currents, (ii) permeability to water and (iii) osmolarity-dependent oocyte swelling and bursting (Nomura et al. 2023). Liposome reconstitution confirmed that the DspE channel alone is sufficient to allow the passage of small molecules such as fluorescein dye. Targeted screening of chemical blockers based on the predicted pore size (15-20 Å) of the DspE channel identified polyamidoamine (PAMAM) dendrimers as inhibitors of the DspE/AvrE channels. Remarkably, PAMAMs broadly inhibit AvrE/DspE virulence activities in Xenopus oocytes and during Erwinia amylovora and Pseudomonas syringae infections. Thus, Nomura et al. 2023 have unraveled the enigmatic function of a centrally important family of bacterial effectors with significant conceptual and practical implications in the study of bacterial pathogenesis.

The transport reactions catalyzed by members of the AvrE/DspE Porin (A/D-P) Family are:

water and small molecules (in) ⇌ water and small molecules (out).